MNXR123457: cis,cis-delta13,31-3-oxo-C50:2-[acyl-carrier protein] reductase

Reaction: a cis,cis-delta13,31-3-hydroxy C50:2-[acp] + NADP(+) = a cis,cis-delta13,31-3-oxo-C50:2-[acp] + H(+) + NADPH
Mass and charge balanced.
Compounds:
- a cis,cis-delta13,31-3-hydroxy C50:2-[acp] (MNXM11021; metacycM:cis-cis-D13-31-3-hydroxyC50-2-ACPs), C64H119N3O10PS*2, charge -1, SMILES [*]N[C@@H](COP(=O)([O-])OCC(C)(C)[C@@H](O)C(=O)NCCC(=O)NCCSC(=O)C[C@H](O)CCCCCCCCC/C=C\CCCCCCCCCCCCCCCC/C=C\CCCCCCCCCCCCCCCCCC)C([*])=O
- NADP(+) (MNXM5; chebi:58349), C21H25N7O17P3, charge -3, SMILES NC(=O)C1=CC=C[N+]([C@@H]2O[C@H](COP(=O)([O-])OP(=O)([O-])OC[C@H]3O[C@@H](N4C=NC5=C4N=CN=C5N)[C@H](OP(=O)([O-])[O-])[C@@H]3O)[C@@H](O)[C@H]2O)=C1
- a cis,cis-delta13,31-3-oxo-C50:2-[acp] (MNXM11022; metacycM:cis-cis-D13-31-3-oxo-C50-2-ACPs), C64H117N3O10PS*2, charge -1, SMILES [*]N[C@@H](COP(=O)([O-])OCC(C)(C)[C@@H](O)C(=O)NCCC(=O)NCCSC(=O)CC(=O)CCCCCCCCC/C=C\CCCCCCCCCCCCCCCC/C=C\CCCCCCCCCCCCCCCCCC)C([*])=O
- H(+) (MNXM1; mnx:PROTON), H, charge 1, SMILES [H+]
- NADPH (MNXM738702; chebi:57783), C21H26N7O17P3, charge -4, SMILES NC(=O)C1=CN([C@@H]2O[C@H](COP(=O)([O-])OP(=O)([O-])OC[C@H]3O[C@@H](N4C=NC5=C4N=CN=C5N)[C@H](OP(=O)([O-])[O-])[C@@H]3O)[C@@H](O)[C@H]2O)C=CC1
EC numbers: 1.1.1.100 (3-oxoacyl-[acyl-carrier-protein] reductase); 1.1.1.M9

The same reaction in each source database:
- MetaCyc RXN1G-1050 (cis,cis-delta13,31-3-oxo-C50:2-[acyl-carrier protein] reductase): a cis,cis-delta13,31-3-hydroxy C50:2-[acp] + NADP+ <= a cis,cis-delta13,31-3-oxo-C50:2-[acp] + NADPH + H+
- ModelSEED rxn26535 (cis,cis-delta13,31-3-oxo-C50:2-[acyl-carrier protein] reductase; RXN1G-1050.c): NADPH + H+ + a cis,cis-delta13,31-3-oxo-C50:2-[acp] = NADP + a cis,cis-delta13,31-3-hydroxyC50:2-[acp]
- ModelSEED rxn38545 (cis,cis-delta13,31-3-oxo-C50:2-[acyl-carrier protein] reductase; RXN1G-1050.d): NADPH + H+ + a cis,cis-delta13,31-3-oxo-C50:2-[acp] = NADP + a cis,cis-delta13,31-3-hydroxyC50:2-[acp]
- ModelSEED rxn38546 (cis,cis-delta13,31-3-oxo-C50:2-[acyl-carrier protein] reductase; RXN1G-1050.m): NADPH + H+ + a cis,cis-delta13,31-3-oxo-C50:2-[acp] = NADP + a cis,cis-delta13,31-3-hydroxyC50:2-[acp]
- ModelSEED rxn38547 (cis,cis-delta13,31-3-oxo-C50:2-[acyl-carrier protein] reductase; RXN1G-1050.n): NADPH + H+ + a cis,cis-delta13,31-3-oxo-C50:2-[acp] = NADP + a cis,cis-delta13,31-3-hydroxyC50:2-[acp]
